formate oxidation to CO 2 (PWY-1881)

Organism: Pseudomonas aeruginosa PAO1
Source: PAMDB

Proteins
FdhE protein (fdhE, PA4809)

Metabolites
NAD+; formate; CO2; NADH